# spindle pole
Organism: Homo sapiens
Source: Ramilowski location, location

Members (63):
1. ALMS1, AUNIP, AURKA, BIRC6, CALM1, CALM2, CALM3, CDC20, CDC25B, CEP128, CEP19, CEP44, CEP85, CEP89, CEP95, CKAP2, CKAP5, CTDP1, CTNNB1, DNAAF1, DYNC1I1, DYNC1LI1, FAM110A, FAM110C, FAM83D, FBF1, FRY, HAUS1, HAUS8, KATNA1, KATNB1, KIF11, KIF2A, KNSTRN, LATS2, MAD2L1, MAP10, NEK2, NEK6, NEK7, NUDCD2, NUMA1, NUP62, ODF2, PKP4, PLEKHG6, PPP2CA, PPP2CB, PRC1, PSRC1
2. RASSF1, RASSF10, RMDN1, RMDN2, RMDN3, SGO1, SPAG5, SPDL1, TBCCD1, TNKS, TOPBP1, TPX2, WDR62